2,4,6-trinitrotoluene degradation (part 1 of 2)

Organism: Arabidopsis thaliana
Source: AraCyc PMN 17

Identifier: PWY-6051
Pathway class: Nitrotoluene Degradation
References: PMID 18702669

Summary:
Supporting evidence for this pathway in Arabidopsis thaliana col: Enzyme(s) that catalyzes one or more of the key reactions in this pathway were predicted in Arabidopsis thaliana col. Summary from MetaCyc: 2,4,6-Trinitrotoluene" (TNT), a nitroaromatic explosive, is a highly persistent organic pollutant introduced into the environment from the industries involved in the manufacture, packaging, use and decommissioning of explosives. It is a primary target for remediation because of its toxicity (as a class-C carcinogen) and the global extent of environmental contamination. Phytoremidiation is emerging as a viable alternative strategy to the current methods of TNT clean-up. With their extensive root systems, plants have a remarkable ability to extract compounds from their surroundings. Several studies have investigated the tolerance of plants to TNT and the active uptake of TNT by plant roots. A study with the aquatic plant Myriophyllum spicatum (Eurasian Watermilfoil) has shown that it can transforms TNT. Rapid disappearance of TNT from the plant culture media was followed by the appearance of aminodinitrotoluenes (ADNT), with lower levels of hydroxylaminodinitrotoluene (HADNT) and diaminonitrotoluenes (DANT). However, these products accounted for less than 20% of the transformed TNT. The unaccounted for mass of TNT and/or transformation products was not detectable in the plant culture media nor was it extractable from the plant matrix. A later study with Arabidopsis thaliana has demonstrated the reductive transformation of TNT to hydroxylaminodinitrotoluene (HADNT), and then aminodinitrotoluene (ADNT), followed by glucosylation [PMID 18702669].

Reaction steps (part 1 of 2):
1. 2,4,6-trinitrotoluene + NADPH + H+ => 4-nitroso-2,6-dinitrotoluene + H2O + NADP+ (EC 1.7.99; RXN-9746)
   no enzyme is linked to this step in the database
2. 4-nitroso-2,6-dinitrotoluene + NADPH + H+ => 4-hydroxylamino-2,6-dinitrotoluene + NADP+ (EC 1.7.99; RXN-9747)
   no enzyme is linked to this step in the database
3. 4-hydroxylamino-2,6-dinitrotoluene + a reduced electron acceptor + H+ => 4-amino-2,6-dinitrotoluene + H2O + an oxidized electron acceptor (EC 1.7.99; RXN-9750)
   no enzyme is linked to this step in the database
4. UDP-α-D-glucose + 4-amino-2,6-dinitrotoluene => 4-amino-2,6-dinitrotoluene glucoside + UDP + 2 H+ (EC 2.4.1; RXN-9751)
   enzyme: UDP-glucosyl transferase, encoded by UGT73C6 (AT2G36790); evidence: PMID 12900416. Note: Using a functional genomics approach to identify candidate genes in mutant lines of Arabidopsis lacking the commonly found flavonol-3-O-rhamnoside-7-O-rhamnosides, the cDNA encoding UDP-glucose:flavonol-3-O-glycoside-7-O-glucosyltransferase (UGT73C6) was isolated from Arabidopsis thaliana. Its molecular function of attaching a glucosyl residue to the 7-O-position of the flavonols kaempferol, quercetin and their 3-O-glycoside derivatives was confirmed by expressing and characterizing the recombinant protein in E. coli. UGT73C6 expressed a 10 time higher specific activity towards kaempferol/quercetin 3-O-rhamnoside in comparison to the corresponding aglycones. The glycosylation pattern obtained from UGT78D1 mutants and the preference of the 7-O-glucosyltransferase (UGT73C6) for glycosides indicates that the 7-O-glucosylation is the second step in forming the predominant flavonol diglycosides (flavonol 3-O-rhamnoside-7-O-rhamnoside, flavonol 3-O-rhamnoside-7-O-glucoside) present in Arabidopsis[PMID 12900416].
   enzyme: UDP-glucosyl transferase, encoded by UGT73C1 (AT2G36750); evidence: PMID 15342621. Note: The UDP glycosyltransferase (UGT) encoded by the Arabidopsis UGT73C1 catalyzes the formation of O-glucosides. The activity of enzyme was tested on a variety of cytokinins. Two interesting characteristics emerged from that study: i) in contrast to cytokinin-O-glycosyltransferases from other species [PMID 11331778, 12644686], recombinant Arabidopsis UGT73C1 catalyzes the glucosylation of both trans- and cis-zeatin [PMID 15342621] (albeit with much lesser efficiency that UGT85A1); and ii) unlike UGT85A1, the activity of which was abolished by the 9-N-glucosylation of dihydrozeatin, UGT73C1 catalyzes the O-glucosylation of dihydrozeatin-9-N-glc better than other cytokinins, implying that, for this enzyme, glucosylation at one site of the cytokinin improves secondary glucosylations [PMID 15342621].
   enzyme: UDP-glucosyl transferase, encoded by AT1G05680; evidence: PMID 20798329, 18702669. Note: The UGT74E2 enzyme is a member of the group L class of glycosyltransferases found in Arabidopsis. Two other members of this family have been shown to conjugate glucose to phytohormones. UGT74E2 was tested against a number of different hormones, including indole-3-acetate and 2-cis-abscisate, but it showed a strong preference for the auxin indole-3-butyrate (IBA) based on in vitro assays. Furthermore, levels of IBA and indole-3-butyryl-glucose were up-regulated in plants over-expressing this enzyme demonstrating an endogenous role for UGT74E2 in IBA metabolism [PMID 20798329]. The transcript and protein levels for this enzyme are significantly elevated in response to hydrogen peroxide, suggesting that this enzyme may play a role in mediating crosstalk between ROS (reactive oxygen species) and auxin signaling pathways in plants [PMID 20798329]. Plants over-expressing UGT74E2 have increased tolerance to several stresses including elevated levels of NaCl and drought. These plants also have hypersensitivity to 2-cis-abscisate in assays of seed germination and early seedling development [PMID 20798329]. UGT74E2 has also been shown to be active against several metabolites produced from the breakdown of the synthetic pollutant and explosive 4-amino-2,6-dinitrotoluene (TNT). Although this does not represent an endogenous activity of the enzyme, it does suggest that UGT74E2 and other glycosyltransferases could play a role in the phytoremediation of dangerous substances [PMID 18702669].
   enzyme: UDP-glucosyl transferase, encoded by UGT73B5 (AT2G15480), UGT73B4 (AT2G15490)
   enzyme: enzyme, encoded by AT1G05675, AT2G31790
   enzyme: UDP-glucosyl transferase, encoded by UGT73B2 (AT4G34135); evidence: PMID 14697269. Note: The cDNA encoding a flavonol 3-O-glucosyltransferase (AtGT-1) was isolated from Arabidopsis thaliana. Its molecular function of attaching glucose to the 3-O-position of the C-ring was confirmed as recombinant protein expressed in E. coli. However, although the enzyme preferred to glucosylate the 3-O-position of flavonols such as kaempferol, quercetin and isorhamnetin, flavonoids missing the 3-hydroxyl group such as the flavanones eriodictyol and naringenin or the flavones luteolin and apigenin were glucosylated with high efficiency at the 7-O-position of the A-ring. In contrary to the reported substrate specificity of this enzyme another author reported the characterization of an enzyme encoded by the same locus (At4g34135) that has been specific for the 7-O-position (A-ring) of flavonols, flavanones and flavones but also had a lower affinity to glucosylate the 3-O-position (C-ring) of kaempferol and quercetin, eventually also forming the flavonol 3,5-diglucosides [PMID 14697269]. The reversed position preference of the two reported enzymes originating from the same locus remains to be validated but may reflect the low substrate specificity of that glucosyltransferase (UGT73B2). Additional information: The Arabidopsis locus At4g34135 consists of two splice variants (At4g34135.1 and At4g34135.2)
5. 2,4,6-trinitrotoluene + a reduced electron acceptor => 2-methyl-1,5-dinitro-3-nitrosobenzene + H2O + an oxidized electron acceptor (EC 1.7.99; RXN-9741)
   no enzyme is linked to this step in the database
6. 2-methyl-1,5-dinitro-3-nitrosobenzene + a reduced electron acceptor => 2-hydroxylamino-4,6-dinitrotoluene + an oxidized electron acceptor (EC 1.7.99; RXN-9742)
   no enzyme is linked to this step in the database
7. 2-hydroxylamino-4,6-dinitrotoluene + a reduced electron acceptor + H+ => 2-amino-4,6-dinitrotoluene + H2O + an oxidized electron acceptor (EC 1.7.99; RXN-9744)
   no enzyme is linked to this step in the database
8. UDP-α-D-glucose + 2-amino-4,6-dinitrotoluene => 2-amino-4,6-dinitrotoluene glucoside + UDP + 2 H+ (EC 2.4.1; RXN-9745)
   enzyme: UDP-glucosyl transferase, encoded by UGT73C6 (AT2G36790); evidence: PMID 12900416. Note: Using a functional genomics approach to identify candidate genes in mutant lines of Arabidopsis lacking the commonly found flavonol-3-O-rhamnoside-7-O-rhamnosides, the cDNA encoding UDP-glucose:flavonol-3-O-glycoside-7-O-glucosyltransferase (UGT73C6) was isolated from Arabidopsis thaliana. Its molecular function of attaching a glucosyl residue to the 7-O-position of the flavonols kaempferol, quercetin and their 3-O-glycoside derivatives was confirmed by expressing and characterizing the recombinant protein in E. coli. UGT73C6 expressed a 10 time higher specific activity towards kaempferol/quercetin 3-O-rhamnoside in comparison to the corresponding aglycones. The glycosylation pattern obtained from UGT78D1 mutants and the preference of the 7-O-glucosyltransferase (UGT73C6) for glycosides indicates that the 7-O-glucosylation is the second step in forming the predominant flavonol diglycosides (flavonol 3-O-rhamnoside-7-O-rhamnoside, flavonol 3-O-rhamnoside-7-O-glucoside) present in Arabidopsis[PMID 12900416].
   enzyme: UDP-glucosyl transferase, encoded by UGT73C1 (AT2G36750); evidence: PMID 15342621. Note: The UDP glycosyltransferase (UGT) encoded by the Arabidopsis UGT73C1 catalyzes the formation of O-glucosides. The activity of enzyme was tested on a variety of cytokinins. Two interesting characteristics emerged from that study: i) in contrast to cytokinin-O-glycosyltransferases from other species [PMID 11331778, 12644686], recombinant Arabidopsis UGT73C1 catalyzes the glucosylation of both trans- and cis-zeatin [PMID 15342621] (albeit with much lesser efficiency that UGT85A1); and ii) unlike UGT85A1, the activity of which was abolished by the 9-N-glucosylation of dihydrozeatin, UGT73C1 catalyzes the O-glucosylation of dihydrozeatin-9-N-glc better than other cytokinins, implying that, for this enzyme, glucosylation at one site of the cytokinin improves secondary glucosylations [PMID 15342621].
   enzyme: UDP-glucosyl transferase, encoded by AT1G05680; evidence: PMID 20798329, 18702669. Note: The UGT74E2 enzyme is a member of the group L class of glycosyltransferases found in Arabidopsis. Two other members of this family have been shown to conjugate glucose to phytohormones. UGT74E2 was tested against a number of different hormones, including indole-3-acetate and 2-cis-abscisate, but it showed a strong preference for the auxin indole-3-butyrate (IBA) based on in vitro assays. Furthermore, levels of IBA and indole-3-butyryl-glucose were up-regulated in plants over-expressing this enzyme demonstrating an endogenous role for UGT74E2 in IBA metabolism [PMID 20798329]. The transcript and protein levels for this enzyme are significantly elevated in response to hydrogen peroxide, suggesting that this enzyme may play a role in mediating crosstalk between ROS (reactive oxygen species) and auxin signaling pathways in plants [PMID 20798329]. Plants over-expressing UGT74E2 have increased tolerance to several stresses including elevated levels of NaCl and drought. These plants also have hypersensitivity to 2-cis-abscisate in assays of seed germination and early seedling development [PMID 20798329]. UGT74E2 has also been shown to be active against several metabolites produced from the breakdown of the synthetic pollutant and explosive 4-amino-2,6-dinitrotoluene (TNT). Although this does not represent an endogenous activity of the enzyme, it does suggest that UGT74E2 and other glycosyltransferases could play a role in the phytoremediation of dangerous substances [PMID 18702669].
   enzyme: UDP-glucosyl transferase, encoded by UGT73B5 (AT2G15480), UGT73B4 (AT2G15490)
   enzyme: enzyme, encoded by AT1G05675, AT2G31790
   enzyme: UDP-glucosyl transferase, encoded by UGT73B2 (AT4G34135); evidence: PMID 14697269. Note: The cDNA encoding a flavonol 3-O-glucosyltransferase (AtGT-1) was isolated from Arabidopsis thaliana. Its molecular function of attaching glucose to the 3-O-position of the C-ring was confirmed as recombinant protein expressed in E. coli. However, although the enzyme preferred to glucosylate the 3-O-position of flavonols such as kaempferol, quercetin and isorhamnetin, flavonoids missing the 3-hydroxyl group such as the flavanones eriodictyol and naringenin or the flavones luteolin and apigenin were glucosylated with high efficiency at the 7-O-position of the A-ring. In contrary to the reported substrate specificity of this enzyme another author reported the characterization of an enzyme encoded by the same locus (At4g34135) that has been specific for the 7-O-position (A-ring) of flavonols, flavanones and flavones but also had a lower affinity to glucosylate the 3-O-position (C-ring) of kaempferol and quercetin, eventually also forming the flavonol 3,5-diglucosides [PMID 14697269]. The reversed position preference of the two reported enzymes originating from the same locus remains to be validated but may reflect the low substrate specificity of that glucosyltransferase (UGT73B2). Additional information: The Arabidopsis locus At4g34135 consists of two splice variants (At4g34135.1 and At4g34135.2)
9. UDP-α-D-glucose + 2-hydroxylamino-4,6-dinitrotoluene => 2-hydroxylamino-4,6-dinitrotoluene-C3-glucoside + UDP + H+ (EC 2.4.1; RXN-9752)
   enzyme: UDP-glucosyl transferase, encoded by UGT73C6 (AT2G36790); evidence: PMID 12900416. Note: Using a functional genomics approach to identify candidate genes in mutant lines of Arabidopsis lacking the commonly found flavonol-3-O-rhamnoside-7-O-rhamnosides, the cDNA encoding UDP-glucose:flavonol-3-O-glycoside-7-O-glucosyltransferase (UGT73C6) was isolated from Arabidopsis thaliana. Its molecular function of attaching a glucosyl residue to the 7-O-position of the flavonols kaempferol, quercetin and their 3-O-glycoside derivatives was confirmed by expressing and characterizing the recombinant protein in E. coli. UGT73C6 expressed a 10 time higher specific activity towards kaempferol/quercetin 3-O-rhamnoside in comparison to the corresponding aglycones. The glycosylation pattern obtained from UGT78D1 mutants and the preference of the 7-O-glucosyltransferase (UGT73C6) for glycosides indicates that the 7-O-glucosylation is the second step in forming the predominant flavonol diglycosides (flavonol 3-O-rhamnoside-7-O-rhamnoside, flavonol 3-O-rhamnoside-7-O-glucoside) present in Arabidopsis[PMID 12900416].
   enzyme: UDP-glucosyl transferase, encoded by UGT73C1 (AT2G36750); evidence: PMID 15342621. Note: The UDP glycosyltransferase (UGT) encoded by the Arabidopsis UGT73C1 catalyzes the formation of O-glucosides. The activity of enzyme was tested on a variety of cytokinins. Two interesting characteristics emerged from that study: i) in contrast to cytokinin-O-glycosyltransferases from other species [PMID 11331778, 12644686], recombinant Arabidopsis UGT73C1 catalyzes the glucosylation of both trans- and cis-zeatin [PMID 15342621] (albeit with much lesser efficiency that UGT85A1); and ii) unlike UGT85A1, the activity of which was abolished by the 9-N-glucosylation of dihydrozeatin, UGT73C1 catalyzes the O-glucosylation of dihydrozeatin-9-N-glc better than other cytokinins, implying that, for this enzyme, glucosylation at one site of the cytokinin improves secondary glucosylations [PMID 15342621].
   enzyme: UDP-glucosyl transferase, encoded by AT1G05680; evidence: PMID 20798329, 18702669. Note: The UGT74E2 enzyme is a member of the group L class of glycosyltransferases found in Arabidopsis. Two other members of this family have been shown to conjugate glucose to phytohormones. UGT74E2 was tested against a number of different hormones, including indole-3-acetate and 2-cis-abscisate, but it showed a strong preference for the auxin indole-3-butyrate (IBA) based on in vitro assays. Furthermore, levels of IBA and indole-3-butyryl-glucose were up-regulated in plants over-expressing this enzyme demonstrating an endogenous role for UGT74E2 in IBA metabolism [PMID 20798329]. The transcript and protein levels for this enzyme are significantly elevated in response to hydrogen peroxide, suggesting that this enzyme may play a role in mediating crosstalk between ROS (reactive oxygen species) and auxin signaling pathways in plants [PMID 20798329]. Plants over-expressing UGT74E2 have increased tolerance to several stresses including elevated levels of NaCl and drought. These plants also have hypersensitivity to 2-cis-abscisate in assays of seed germination and early seedling development [PMID 20798329]. UGT74E2 has also been shown to be active against several metabolites produced from the breakdown of the synthetic pollutant and explosive 4-amino-2,6-dinitrotoluene (TNT). Although this does not represent an endogenous activity of the enzyme, it does suggest that UGT74E2 and other glycosyltransferases could play a role in the phytoremediation of dangerous substances [PMID 18702669].
   enzyme: UDP-glucosyl transferase, encoded by UGT73B5 (AT2G15480), UGT73B4 (AT2G15490)
   enzyme: enzyme, encoded by AT1G05675, AT2G31790
   enzyme: UDP-glucosyl transferase, encoded by UGT73B2 (AT4G34135); evidence: PMID 14697269. Note: The cDNA encoding a flavonol 3-O-glucosyltransferase (AtGT-1) was isolated from Arabidopsis thaliana. Its molecular function of attaching glucose to the 3-O-position of the C-ring was confirmed as recombinant protein expressed in E. coli. However, although the enzyme preferred to glucosylate the 3-O-position of flavonols such as kaempferol, quercetin and isorhamnetin, flavonoids missing the 3-hydroxyl group such as the flavanones eriodictyol and naringenin or the flavones luteolin and apigenin were glucosylated with high efficiency at the 7-O-position of the A-ring. In contrary to the reported substrate specificity of this enzyme another author reported the characterization of an enzyme encoded by the same locus (At4g34135) that has been specific for the 7-O-position (A-ring) of flavonols, flavanones and flavones but also had a lower affinity to glucosylate the 3-O-position (C-ring) of kaempferol and quercetin, eventually also forming the flavonol 3,5-diglucosides [PMID 14697269]. The reversed position preference of the two reported enzymes originating from the same locus remains to be validated but may reflect the low substrate specificity of that glucosyltransferase (UGT73B2). Additional information: The Arabidopsis locus At4g34135 consists of two splice variants (At4g34135.1 and At4g34135.2)
   follows step 6
